A glycan

[Properties]
  Mass: 1207.1
  Composition: (LAraf)2 (Xyl)7

Name of this glycan: (LAraf)2 (Xyl)7
KEGG glycan G02249

[Cross-references]
  CCSD
  GlyTouCan: G60043OK
  JCGGDB: JCGG-STR027569
